# lysine decarboxylase 1 (Lysine decarboxylase, inducible, cadA, UniProt P0A9H3)

Organism: Escherichia coli K-12
EC: 4.1.1.18
Copies in the complex: 10

## Function
Involved in carboxy-lyase activity. Appears to play a role in pH homeostasis by consuming protons and neutralizing the acidic by-products of carbohydrate fermentation.

## Reactions catalysed
L-Lysine => Cadaverine
L-Lysine + Hydrogen Ion => Cadaverine + Carbon dioxide